Clinical and Mutation Spectrum of Autosomal Recessive Non-Syndromic Oculocutaneous Albinism (nsOCA) in Pakistan: A Review
Clinical and Mutation Spectrum of Autosomal Recessive Non-Syndromic Oculocutaneous Albinism (nsOCA) in Pakistan: A Review. Muhammad Ikram Ullah. Genes (Basel). 2022 Jun;13(6):1072. PMC9222488, F1

Graphical representation of the melanin synthesis pathway and rate-limiting steps that if defective lead to OCA types.

Text mining of the figure suggests these Homo sapiens genes: MITF, DCT, SLC45A2, OCA2, SLC24A5
